Caption: The main approaches for the synthesis of biguanides. The core structure is obtained via the addition of amines to cyanoguanidines (pathway a), dicyanamides (pathway b), carbamide (pathway c) or N1-cyano-S-methylisothioureas (pathway d), and by the addition of guanidines to carbodiimides (pathway e), cyanamides (pathway f) or (iso)(thio)ureas derivatives (pathways g and h).
Paper: Synthetic accesses to biguanide compounds. Oleksandr Grytsai, et al. Beilstein J Org Chem. 2021;17:1001-1040. PMC8111433, F3
Pathway figure: Synthetic accesses to biguanide compounds
